CMC2 (Homo sapiens): relations recorded in Comparative Toxicogenomics Database
Gene-to-gene relations here were derived automatically, often by joining two papers through a shared chemical. They need not mean that one gene acts on the other.

CMC2 has its state changed by ABCB1 [PMID 25728017, 28903495]; ALAD [PMID 16341691, 19515364, 20510440, 28903495, 30025905, 30081045]; ALDH2 [PMID 28212632, 28903495]; BACH1 [PMID 28903495, 36096218]; GCLM [PMID 25728017, 28903495]; GSTT1 [PMID 25728017, 28903495]; HECTD4 [PMID 28212632, 28903495]; MT2A [PMID 22005883, 28903495]; MYL2 [PMID 28212632, 28903495]; SLC11A2 [PMID 25483413, 28903495]; SLC4A7 [PMID 17687451, 28903495]; STIM1 [PMID 24953315, 28903495]; TRPC1 [PMID 24953315, 28903495]; VDR [PMID 19515364, 20692022, 23433214, 28903495].
CMC2 is affected by 17beta-hydroxy-5alpha-androstan-3-one [PMID 29581250]; Enterolactone [PMID 19167446]; Lactic Acid [PMID 30851411]; Resveratrol [PMID 19167446]; Selenium [PMID 19244175]; all-trans-retinoic acid [PMID 23724009]; bisphenol A [PMID 29275510]; chloropicrin [PMID 26352163]; coumestrol [PMID 19167446]; cyclosporin A [PMID 25562108]; ivermectin [PMID 32959892]; lead(0) [PMID 28903495]; sodium arsenite [PMID 28595984]; sunitinib [PMID 31533062]; valproic acid [PMID 23179753, 25979313, 28001369, 29154799]; vorinostat [PMID 27188386].